Organisms with evidence: Streptomyces sp. K30, Xanthomonas sp. 35Y
Source: MetaCyc

Reaction steps:
1. cis-1,4-polyisoprene + oxygen => (4Z,8Z,12Z,16Z,20Z,24Z)-4,8,12,16,20,24-hexamethyl-28-oxononacosa-4,8,12,16,20,24-hexaenal + (4Z,8Z,12Z,16Z,20Z)-4,8,12,16,20-pentamethyl-24-oxopentacosa-4,8,12,16,20-pentaenal + (4Z,8Z,12Z,16Z)-4,8,12,16-tetramethyl-20-oxohenicosa-4,8,12,16-tetraenal + (4Z,8Z,12Z)-4,8,12-trimethyl-16-oxoheptadeca-4,8,12-trienal (EC 1.13.11.87)
   enzyme: endo-cleaving rubber dioxygenase [Streptomyces sp. K30], encoded by lcp (Q3L8N0)
   enzyme: endo-cleaving rubber dioxygenase [Xanthomonas sp. 35Y], encoded by roxB (A0A1S6Q8F9)

Genes (2): lcp, roxB

The pathway described above is: rubber degradation II

Identifier: PWY-7925
Pathway class: Rubber Degradation
Expected taxonomic range: Bacteria
